MNXR156744: Exchange of Docosahexaenoyl Ethanolamide

Reaction: N-(4Z,7Z,10Z,13Z,16Z,19Z)-docosahexaenoyl ethanolamine (MNXM51433) [side 1] = N-(4Z,7Z,10Z,13Z,16Z,19Z)-docosahexaenoyl ethanolamine (MNXM51433) [side 2]
Mass and charge balanced. Transport between compartments.

The same reaction in each source database:
- BiGG EX_docohxeth_e (Exchange of Docosahexaenoyl Ethanolamide): Docosahexaenoyl Ethanolamide [model boundary] = Docosahexaenoyl Ethanolamide [extracellular]
